A drug

Properties:
- Formula: C24H29FO6
- Exact mass: 432.1948
- Mol weight: 432.48

Efficacy:
- Anti-inflammatory, Glucocorticoid receptor agonist

Targets:
- NR3C1 (GR)

Pathways of the targets:
- Neuroactive ligand-receptor interaction (hsa04080)

Class:
- Anti-inflammatory
- DG01955  Corticosteroid
- DG02068  Glucocorticoid

This drug is Fluprednidene acetate.
KEGG drug D07980
Also called: Fluprednidene 21-acetate; Decoderm (TN)

Classification:
- Anatomical Therapeutic Chemical (ATC) classification > D DERMATOLOGICALS > D07 CORTICOSTEROIDS, DERMATOLOGICAL PREPARATIONS > D07A CORTICOSTEROIDS, PLAIN > D07AB Corticosteroids, moderately potent (group II) > D07AB07 Fluprednidene
- Anatomical Therapeutic Chemical (ATC) classification > D DERMATOLOGICALS > D07 CORTICOSTEROIDS, DERMATOLOGICAL PREPARATIONS > D07X CORTICOSTEROIDS, OTHER COMBINATIONS > D07XB Corticosteroids, moderately potent, other combinations > D07XB03 Fluprednidene
- Drug groups > Anti-inflammatory > DG01955  Corticosteroid > DG02068  Glucocorticoid > DG00414  Fluprednidene
- Target-based classification of drugs > Nuclear receptors > Estrogen like receptors > 3-Ketosteroid receptor > NR3C1 (GR)

Comment:
- ATC code: D07AB07 D07XB03
- Chemical structure group: DG00414

Cross-references:
- CAS: 1255-35-2
- PubChem: 96024675
- LigandBox: D07980
- J-GLOBAL: J17.129H
